Pathway figure: Key role of histone deacetylation mediated by histone deacetylases in maintaining retinal homeostasis and intervention strategies
Paper: Beyond hyperglycemia: histone modification-mediated epigenetic dysregulation in diabetic retinopathy and nephropathy. Minxuan Tang, et al. Diabetol Metab Syndr. 2026;18(NA). PMC13032366, F2
Candidate Homo sapiens genes, from OCR of the figure and alias matching: SIRT1, RAC1, BAX, BDNF, SIRT6

Caption: The key role of histone deacetylation mediated by histone deacetylases in maintaining retinal homeostasis and intervention strategies. (A) SIRT1-mediated protection. SIRT1 deacetylates H3K9ac at the p53-associated p66Shc promoter to repress p66Shc transcription, thereby limiting downstream Rac1/NOX2-dependent ROS generation. In parallel, SIRT1 engages the LKB1/AMPK pathway to restrain PARP activity and oxidative stress, attenuating NF-κB/Bax-linked inflammatory and apoptotic signaling and the persistence of injury consistent with metabolic memory. SIRT1 also counterbalances the histone acetyltransferase p300; disruption of the SIRT1-p300 equilibrium favors pro-permeability and pro-fibrotic outputs (e.g., ET-1, TGF-β, and Collagen I), contributing to vascular leakage. (B) SIRT6 and neurovascular stability. SIRT6 deacetylates H3K9ac and H3K56ac to sustain neurotrophic signaling (BDNF) while repressing pathological angiogenic programs (VEGF). Dysregulation of this axis contributes to neurovascular unit dysfunction and promotes DR progression. (C) Therapeutic strategies. Pharmacological restoration of the NAD⁺-SIRT axis (sirtuin activators and metabolic modulators) is proposed to re-establish deacetylation-dependent protective programs and improve retinal outcomes under diabetic stress. SIRT Sirtuin, p66shc p66 isoform of Src homology 2 domain-containing transforming protein 1, Rac1 ras-related C3 botulinum toxin substrate 1, NOX2 NADPH oxidase 2, ROS reactive oxygen species, LKB1 liver kinase B1, AMPK AMP-activated protein kinase, PARP Poly(ADP-ribose) polymerase, NF-κB nuclear factor kappa-light-chain-enhancer of activated B cells, Bax Bcl-2-associated x protein, ET-1 endothelin-1, TGF-β transforming growth factor-beta, BDNF brain-derived neurotrophic factor, VEGF vascular endothelial growth factor, HDAC histone deacetylase
